Potassium channel subfamily U member 1 (gene KCNU1, UniProt A8MYU2, HMDBP07763, locus 8p11.23); also called Calcium-activated potassium channel subunit alpha-3, Calcium-activated potassium channel, subfamily M subunit alpha-3, KCa5, Slowpoke homolog 3

Organism: Homo sapiens
Location: Membrane; Multi-pass membrane protein
General function: Involved in ion channel activity
Specific function: Testis-specific potassium channel activated by both intracellular pH and membrane voltage that mediates export of K(+). May be involved in sperm capacitation and/or the acrosome reaction, essential steps in fertilization where changes in both intracellular pH and membrane potential are known to occur. In contrast to KCNMA1/SLO1, it is not activated by Ca(2+) or Mg(2+)
Domains: Ion_trans (PF00520), BK_channel_a (PF03493)

Associated metabolites
Calcium

Gene Ontology
Component: cell part; membrane
Function: calcium-activated potassium channel activity; calcium activated cation channel activity; cation channel activity; ion channel activity; ion transmembrane transporter activity; substrate-specific transmembrane transporter activity; transmembrane transporter activity; transporter activity
Process: ion transport; cation transport; transmembrane transport; transport; establishment of localization; monovalent inorganic cation transport; potassium ion transport

References
PMID 16421571, PMID 9452476